RHEA:50660: 2-(omega-methylthio)alkylmalate dehydratase

Enzyme classification: EC 4.2.1.170, 2-(omega-methylthio)alkylmalate dehydratase
Equation: 3-(3-methylsulfanyl)propylmalate = 2-(2-methylsulfanyl)propylmaleate + H2O
Left side:
- 3-(3-methylsulfanyl)propylmalate [3-(3-methylthio)propylmalate(2−)]: CHEBI:133501; formula C8H12O5S, charge -2; SMILES CSCCCC(C(=O)[O-])C(O)C(=O)[O-]
Right side:
- 2-(2-methylsulfanyl)propylmaleate [2-(2-methylthio)propylmaleate(2−)]: CHEBI:133500; formula C8H10O4S, charge -2; SMILES CSCCC/C(=C/C(=O)[O-])C(=O)[O-]
- H2O [water]: CHEBI:15377; formula H2O, charge 0; SMILES O
Reaction SMILES (left to right): CSCCCC(C(=O)[O-])C(O)C(=O)[O-]>>CSCCC/C(=C/C(=O)[O-])C(=O)[O-].[H]O[H]
Status: approved, chemically balanced.
Gene Ontology function: GO:0120528 2-(omega-methylthio)alkylmalate dehydratase activity
Cross-references: MetaCyc RXN-18185
Comment: RHEA:50660 part of RHEA:50644
Specific form of: a 3-(omega-methylsulfanyl)alkylmalate = a 2-(omega-methylsulfanyl)alkylmaleate + H2O (RHEA:50636)

Enzymes curated in Swiss-Prot (3 proteins, 1 organisms):
- Arabidopsis thaliana (Mouse-ear cress): IIL1, 3-isopropylmalate dehydratase large subunit, chloroplastic (Q94AR8; experimental; PMID:19597944); SSU3, 3-isopropylmalate dehydratase small subunit 3 (Q9LYT7; experimental; PMID:19597944); SSU2, 3-isopropylmalate dehydratase small subunit 2 (Q9ZW84; experimental; PMID:19597944)

Literature: PMID:19597944
